SCARNA12 (Homo sapiens): relations recorded in Comparative Toxicogenomics Database

SCARNA12 is affected by (+)-catechin [PMID 24763279]; Resveratrol [PMID 26667767]; aflatoxin B1 [PMID 27153756]; bisphenol A [PMID 31715268]; cisplatin [PMID 27392435]; doxorubicin [PMID 29803840]; leflunomide [PMID 28988120]; lipopolysaccharide [PMID 26667767].